DOC2GP (Homo sapiens): relations recorded in Comparative Toxicogenomics Database

DOC2GP is affected by acrylamide [PMID 32763439]; benzo[a]pyrene [PMID 22316170]; bisphenol A [PMID 31601247]; copper(II) sulfate [PMID 19549813]; fulvestrant [PMID 31601247]; sunitinib [PMID 31533062].